Pathway figure: Bridged pairs and shared edges between 2ROs in the apoptosis pathway
Paper: 2R and remodeling of vertebrate signal transduction engine. Lukasz Huminiecki, et al. BMC Biol. 2010;8:146-146. PMC3238295, F5
Text mining of the figure suggests these Homo sapiens genes: BCL2L1, BCL2, BAD, BNIP3L, HRK, BNIP3, CASP3, BMF, BID, BIK, CASP7, CAD, CASP9, NAIP, MEF2B, PROKR1, XIAP, CASP8, CASP10, FADD, BAX, CASP1

Caption: Bridged pairs and shared edges between 2ROs in the apoptosis pathway. Graphed representation of a subnetwork of the human cancer signalling map (HCSM) focusing on the apoptosis pathway is shown. There are three pairs of 2ROs in the subnetwork: BCL2-like 1 (BCL2L1) and BCL2, cysteine-aspartic acid protease 3 (CASP3) and CASP7, and CASP8 and CASP10. Nodes are colour-coded as follows: yellow signifies nodes mapping to 2ROs and green and red signify nodes mapping to conserved incoming edges (CIEs) and conserved outgoing edges (COEs), respectively. The edges shown are regulatory edges with the directionality indicated by arrows. CIEs suggest a common conserved regulator, located upstream in terms of information flow. In contrast, COEs indicate evolutionary conservation of a common regulatory target, located downstream. CASP8 and CASP10 are initiator caspases which locate to the death-inducing signalling complex (DISC). CASP3 and CASP7 are executioner caspases functioning downstream of initiator caspases. IAPs are inhibitors of apoptosis. The relative balance of antiapoptotic BCL2 and BCL2L1 versus proapoptotic BCL2-associated agonist of cell death, BCL2-antagonist/killer 1, BCL2-associated X protein, BH3 interacting domain death agonist, BCL2-interacting mediator of cell death, Puma and Noxa determines the activity of the intrinsic pathway of apoptosis.
